TASOR (chromosome 3 open reading frame 63)
Signalling relations curated in SPIKE. Organism: Homo sapiens.

- Interacts with: TBC1D4 (Y2H) [PMID 17145710]; TOM1L1 (Y2H) [PMID 16169070, 17145710]